Kinetic measurements of one enzymatic reaction
Homo sapiens: 1-acylglycerophosphocholine O-acyltransferase (EC 2.3.1.23), LPCAT3 (Q6P1A2). Source: Identification and characterization of a major liver lysophosphatidylcholine acyltransferase (PMID 18195019).
  forward direction; tissue liver; recombinant; pH 7.5, 23 °C; concentration(unknown compound) 0.05 mg/ml, Vmax 2.97e-05 mol s^-1 g^-1, Km(Palmitoyl-CoA) 4.129e-05 M, concentration(Palmitoyllysophosphatidylcholine) 2e-05 M, Vmax/Km(Palmitoyl-CoA) 0.7167 l g^-1 s^-1, concentration(Palmitoyl-CoA) 0 to 0.0003 M
Saccharomyces cerevisiae: 1-acylglycerophosphocholine O-acyltransferase (EC 2.3.1.23), ALE1 (Q08548). Source: Identification of a novel lysophospholipid acyltransferase in Saccharomyces cerevisiae (PMID 17726007).
  forward direction; rate law Michaelis-Menten; recombinant; pH 7.4, 28 °C; concentration(unknown compound) 0.03 mg/ml, Vmax/Km(Palmitoyl-CoA) 716.7 s^-1 g^-1, Vmax 1.3e-07 mol s^-1 g^-1, concentration(Palmitoyl-CoA) 1e-06 to 0.00011 M, concentration(Palmitoyllysophosphatidylcholine) 5e-05 M, Km(Palmitoyl-CoA) 1.8e-06 M

Reaction: Palmitoyl-CoA + Palmitoyllysophosphatidylcholine <-> Coenzyme A + 1,2-Dipalmitoyl-sn-glycero-3-phosphocholine (SABIO-RK)